MNXR201687: reaction in the MetaNetX namespace

Reaction: 2 Na(+) [side 1] + O-butanoyl-(R)-carnitine [side 1] + chloride [side 1] = 2 Na(+) [side 2] + O-butanoyl-(R)-carnitine [side 2] + chloride [side 2]
Mass and charge balanced. Transport between compartments.
Compounds:
- Na(+) (MNXM27; chebi:29101), Na, charge 1, SMILES [Na+]
- O-butanoyl-(R)-carnitine (MNXM65151; chebi:21949), C11H21NO4, charge 0, SMILES CCCC(=O)O[C@H](CC(=O)[O-])C[N+](C)(C)C
- chloride (MNXM735978; chebi:17996), Cl, charge -1, SMILES [Cl-]

The same reaction in each source database:
- Rhea 72163: O-butanoyl-(R)-carnitine(out) + chloride(out) + 2 Na(+)(out) = O-butanoyl-(R)-carnitine(in) + chloride(in) + 2 Na(+)(in)
